Possible pathways leading to inhibition of extracellular signal regulated kinase (ERK)1/2 phosphorylation by A2B adenosine receptors (A2BARs)
Adenosine Receptors and Cancer. P. Fishman, et al. Handb Exp Pharmacol. ;(193):399-441. PMC3598010, F1

Possible pathways leading to inhibition of extracellular signal regulated kinase (ERK)1/2 phosphorylation by A2B adenosine receptors (A2BARs). Stimulation of adenylate cyclase (AC) via the Gspathway results in inhibition of mitogen-activated protein kinase (MAPK) activity. Forskolin mimics this inhibition, confirming a role of cAMP. Alternatively, Gq/11 may be activated by A2BAR stimulation, resulting in an increased activity of phospholipase C (PLC) and in intracellular Ca2+ signal. The PLC inhibitor U-73122 and the Ca2+ chelator BAPTA (applied as the cell-penetrating ester BAPTA-AM) both abolish A2BAR-mediated inhibition of MAPK, providing evidence for a second pathway leading to the inhibition of ERK 1/2 phosphorylation. Both the Gs- and the Gq/11-mediated signals are linked to MAPK inhibition via currently unknown pathways

Automatic matches of the figure's words to Homo sapiens gene names (unchecked): ADCY1, ADCY2, ADCY3, ADCY4, ADCY5, ADCY6, ADCY7, ADCY8, ADCY9, ADCY10, SERPINA3, ACTG1, ACTG2, FHL5, ACOT7, ACTBL2, POTEKP, POTEM, MAPK3, HSPG2, PLCE1, PLCZ1, PLCB1, PLCB2, PLCB3, PLCB4, PLCD1, PLCD3, PLCD4, PLCG1, PLCG2
